Pathway: protoheme biosynthesis
Organism: Pseudomonas putida (strain W619)

Class: Porphyrin-containing compound metabolism

Sub-pathway: protoheme from protoporphyrin-IX
Step 1 of 1: Ferrochelatase, gene hemH (PputW619_4445), UniProt B1JER5, EC 4.98.1.1
  heme b + 2 H(+) = protoporphyrin IX + Fe(2+) [RHEA:22584]
  Location: Cytoplasm
  Evidence for the pathway: by sequence model
